Reaction: 2 H2O + N2-Succinyl-L-arginine <-> CO2 + 2 NH3 + N2-Succinyl-L-ornithine (SABIO-RK)
Pathways: Arginine and proline metabolism; Metabolic pathways
KEGG Reaction: R04189